*Glycine, serine and threonine metabolism in an unnamed organism
Subsystem of  (BioModels MODEL2408040003), a genome-scale metabolic model of an unnamed organism. It holds 12 reactions and 10 genes.

1. glycine-cleavage complex, EC 1.4.4.2
   H + Glycine + Lipoylprotein => CO2 + S_Aminomethyldihydrolipoylprotein  (mitochondria)
   Genes: LdBPK_260040

2. Seryl-tRNA synthetase, EC 6.1.1.11
   ATP + L_Serine + tRNA Ser => AMP + Diphosphate + L Seryl tRNA Ser  (cytosol)
   Genes: LdBPK_110100

3. L-allo-threonine aldolase, EC 4.1.2.5
   L_Allothreonine => Glycine + Acetaldehyde  (cytosol)
   Genes: LdBPK_010500

4. threonine aldolase, EC 4.1.2.5
   L_Threonine <=> Glycine + Acetaldehyde  (cytosol)
   Genes: LdBPK_010500

5. Glycyl-tRNA synthetase, EC 6.1.1.14
   ATP + Glycine + tRNA Gly => AMP + Diphosphate + Glycyl tRNA Gly  (cytosol)
   Genes: LdBPK_364030

6. 4-Hydroxy-L-threonine synthase, EC 4.2.3.1
   H2O + O Phospho 4 hydroxy L threonine => Phosphate + 4 Hydroxy L threonine  (cytosol)
   Genes: LdBPK_140350

7. serine/threonine dehydratase, EC 4.3.1.17
   L_Serine => Ammonium + Pyruvate  (cytosol)
   Genes: LdBPK_060760

8. D-3-phosphoglycerate dehydrogenase-like protein, EC 1.1.1.95
   Nicotinamide adenine dinucleotide + 3 Phospho D glycerate <=> H + Nicotinamide adenine dinucleotide reduced + 3_Phosphohydroxypyruvate  (cytosol)
   Genes: LdBPK_030030

9. homoserine dehydrogenase (NADH), EC 1.1.1.3
   H + Nicotinamide adenine dinucleotide phosphate reduced + L Aspartate 4 semialdehyde <=> Nicotinamide adenine dinucleotide phosphate + L_Homoserine  (cytosol)
   Genes: LdBPK_070420

10. homoserine kinase, EC 2.7.1.39
   ATP + L_Homoserine => ADP + H + O Phospho L homoserine  (cytosol)
   Genes: LdBPK_303120

11. threonine synthase, EC 4.2.3.1
   H2O + O Phospho L homoserine => Phosphate + L_Threonine  (cytosol)
   Genes: LdBPK_140350

12. Threonyl-tRNA synthetase, EC 6.1.1.3
   ATP + L_Threonine + tRNA Thr => AMP + Diphosphate + L Threonyl tRNA Thr  (cytosol)
   Genes: LdBPK_351420

Genes: LdBPK_260040, LdBPK_364030, LdBPK_303120, LdBPK_110100, LdBPK_010500, LdBPK_140350, LdBPK_351420, LdBPK_060760, LdBPK_030030, LdBPK_070420